dTDP-3-acetamido-3,6-dideoxy-alpha-D-glucose biosynthesis (MetaCyc pathway; reactions matched in BKMS-react)

- glucose-1-phosphate thymidylyltransferase (EC 2.7.7.24) [Escherichia coli K-12 rfbA, rffH; Bacillus subtilis subsp. subtilis str. 168 rmlA]; UTP-monosaccharide-1-phosphate uridylyltransferase (EC 2.7.7.64) [Arabidopsis thaliana USP]; UTP-glucose-1-phosphate uridylyltransferase (EC 2.7.7.9) [Homo sapiens UGP2; Mus musculus Ugp2; Saccharomyces cerevisiae S288C UGP1, YHL012W; Escherichia coli K-12 galF, galU; Arabidopsis thaliana GLCNAC1PUT2, UGP1, UGP2, UGP3; Bacillus subtilis subsp. subtilis str. 168 gtaB, yngB, ytdA]: dTTP + alpha-D-glucose 1-phosphate = diphosphate + dTDP-alpha-D-glucose
   note: natural substrates
   ids: KEGG R02328; MetaCyc DTDPGLUCOSEPP-RXN; SABIO-RK 2281,8935; BRENDA BR47871,BS426212
- dTDP-3-amino-3,6-dideoxy-alpha-D-glucopyranose transaminase (EC 2.6.1.89): dTDP-3-amino-3,6-dideoxy-alpha-D-glucopyranose + 2-oxoglutarate = dTDP-3-dehydro-6-deoxy-alpha-D-glucopyranose + L-glutamate
   note: natural substrates
   ids: KEGG R06423; MetaCyc RXN-12810; BRENDA BR49899
- TDP-4-oxo-6-deoxy-alpha-D-glucose-3,4-oxoisomerase (dTDP-3-dehydro-6-deoxy-alpha-D-glucopyranose-forming) (EC 5.3.2.4): dTDP-4-dehydro-6-deoxy-alpha-D-glucopyranose = dTDP-3-dehydro-6-deoxy-alpha-D-glucopyranose
   note: natural substrates
   ids: KEGG R06424; MetaCyc RXN-12840; BRENDA BR49957
-  (EC 2.3.1): Acetyl-CoA + dTDP-3-amino-3,6-dideoxy-D-glucose <=> CoA + dTDP-3-acetamido-3,6-dideoxy-alpha-D-glucose
   note: The product, TDP-4-acetamido-4,6-dideoxy-D-galactose, is utilized in the biosynthesis of Enterobacterial Common Antigen (ECA).; natural substrates
   ids: MetaCyc RXN-14735
- dTDP-glucose 4,6-dehydratase (EC 4.2.1.46) [Escherichia coli K-12 rfbB, rffG; Bacillus subtilis subsp. subtilis str. 168 rfbB]; UDP-glucose 4,6-dehydratase (EC 4.2.1.76) [Homo sapiens TGDS; Mus musculus Tgds; Arabidopsis thaliana RHM1, RHM2, RHM3]: dTDP-alpha-D-glucose = dTDP-4-dehydro-6-deoxy-alpha-D-glucose + H2O
   note: natural substrates
   ids: KEGG R06513; MetaCyc DTDPGLUCDEHYDRAT-RXN; SABIO-RK 2648,8948; BRENDA BR425
Gene names in square brackets are Swiss-Prot proteins with that EC number.